Drug group: 5-HT1D-receptor agonist
KEGG drug group DG01485

Class:
- Analgesic

Members:
- Methysergide
- D02357  Methysergide (USAN/INN)
- D00681  Methysergide maleate (USP)
- Sumatriptan
- D00451  Sumatriptan (JAN/USP/INN)  <JP/US>
- D00676  Sumatriptan succinate (JAN/USP)  <JP/US>
- Naratriptan
- D08255  Naratriptan (INN)
- D00674  Naratriptan hydrochloride (JAN/USP)  <JP/US>
- D00415  Zolmitriptan (JAN/USP/INN)  <JP/US>
- Rizatriptan
- D08485  Rizatriptan (INN)
- D00675  Rizatriptan benzoate (JAN/USP)  <JP/US>
- D05740  Rizatriptan sulfate (USAN)
- Almotriptan
- D02824  Almotriptan (USAN)
- D02825  Almotriptan malate (USP)  <US>
- Eletriptan
- D07887  Eletriptan (INN)
- D01973  Eletriptan hydrobromide (JAN/USAN)  <JP/US>
- D11617  Eletriptan hydrobromide monohydrate
- Frovatriptan
- D07997  Frovatriptan (INN)
- D04264  Frovatriptan succinate (USAN)  <US>
- Cinitapride
- D07700  Cinitapride (INN)
- D07701  Cinitapride tartrate
- D03014  Avitriptan fumarate (USAN)
- D04533  Indorenate hydrochloride (USAN)
